DNTTIP2-RXRA complex
Homo sapiens, CORUM

Synonyms: ERBP-RXRA complex
Functions: nucleus
Drugs: Using GST-pulldown experiments, it was shown that alitretinoin (9-cis-retinoic acid) enhances the formation of the DNTTIP2-RXRA complex (PMID: 15047147).
Cell line: in vitro
Purification: gst pull down
Reference: PMID 15047147

Subunits (2):
- DNTTIP2 (deoxynucleotidyltransferase terminal interacting protein 2): Deoxynucleotidyltransferase terminal-interacting protein 2
- RXRA (retinoid X receptor alpha): Retinoic acid receptor RXR-alpha
